MNXR134476: R04795

Reaction: chlorophyllide a (MNXM1108183) + phytyl diphosphate (MNXM741281) = diphosphate (MNXM11) + Mg(2+) (MNXM653) + Bacterio-pheophytins (MNXM736039)
Not balanced or not checked.

The same reaction in each source database:
- ModelSEED rxn03280 (R04795): Chlorophyllide + Phytyl diphosphate = PPi + Mg + Bacterio-pheophytins
